Pathway figure: Auxotonic to isometric contraction transitioning in a beating heart causes myosin step-size to down shift
Paper: Auxotonic to isometric contraction transitioning in a beating heart causes myosin step-size to down shift. Thomas P. Burghardt, et al. PLoS One. 2017;12(4):e0174690. PMC5396871, F8

Caption: Myosin begins and ends detached from actin and with ATP bound in the contraction cycle. The green box with dashed line boundaries group the strong actomyosin bound states. Blue vector v at the end of the myosin lever-arm is positive net force on, and positive velocity of, the thick filament in units where amplitudes are equal. Fluxes through the network, fi, differ depending on contraction phases (values in ). Measured values for fi are in green while computed values are indicated in black. Four pathways cross from beginning to end of the contraction cycle. The top pathway populated by flux f1 executes an 8 nm step-size. The middle pathway populated by flux f3 executes a 3 nm step-size. It releases Pi while weakly actin bound without doing work. The bottom pathway populated by flux f4 is branched and executes 5 or 5+3 nm step-sizes. The branch from the bottom pathway is populated by flux f7 and executes the 5+3 nm step-size. Strain sensitivity is modeled with mechanisms in two subpathways within the shaded regions. The upper mechanism is populated by fluxes f2 and f8 from the 8 and 3 nm steps when the ELC N-terminus binds actin for actomyosin in rigor. The taut (blue line), intermediate (green curve), and slack (red wave) ELC N-terminus for muscle in near-isometric, auxotonic, or unloaded phases have high, modest, or zero strain when net force v is zero in isometric, intermediate in auxotonic, or high in unloaded phase. The linear (blue) actin bound ELC N-terminus is proposed to inhibit ATP binding by lowering active site accessibility for ATP at the small arrow near the myosin head. Inhibited ATP binding extends actomyosin attachment time indicated by the clock icon and quantitated in our single myosin measurements as a 0 length step. The lower mechanism is populated by flux f6 from the 5 nm step with ADP bound. Near-isometric, auxotonic, or unloaded phases have high, intermediate, or zero strain (of an unspecified myosin element) when net force is zero, intermediate, or high. Strain lowers ADP release rate. Short duration ADP rate inhibition flux, f7, leaves to continue with the 3 nm step. Long duration ADP rate inhibition flux, f6 − f7, continues with the 0 length step. For either the ATP accessibility or ADP release rate mediated mechanisms (top or bottom strain sensing mechanisms), low net force inhibits myosin cycling by extending the time myosin is strongly actin bound by >2Δt.
